Causal activity model. Organism: Mus musculus.

1. activity of Umod [PMID 29357410]
   is causally upstream of or within sodium ion homeostasis [PMID 29357410]
2. activity of Umod [PMID 29357410]
   is causally upstream of or within chloride ion homeostasis [PMID 29357410]
3. activity of Umod [PMID 29357410]
   is causally upstream of or within potassium ion homeostasis [PMID 29357410]
4. activity of Umod [PMID 29357410]
   is causally upstream of or within regulation of protein transport [PMID 29357410]
5. activity of Umod [PMID 29357410]
   is causally upstream of or within step 6 (response to diuretic) [PMID 29357410]
6. response to diuretic
   part of: response to xenobiotic stimulus [PMID 29357410]
7. activity of Umod [PMID 29357410]
   is causally upstream of or within regulation of urine volume [PMID 29357410]
8. activity of Umod [PMID 29357410]
   is causally upstream of or within urate transport [PMID 29357410]
9. activity of Umod [PMID 29357410]
   is causally upstream of or within renal urate salt excretion [PMID 29357410]
10. activity of Umod [PMID 29357410]
   is causally upstream of or within multicellular organismal-level water homeostasis [PMID 29357410]
11. activity of Umod [PMID 29357410]
   is causally upstream of or within protein transport into plasma membrane raft [PMID 29357410]
12. activity of Umod [PMID 29357410]
   is causally upstream of or within gene expression [PMID 29357410]
13. activity of Umod [PMID 29357410]
   is causally upstream of or within regulation of blood pressure [PMID 29357410]
14. activity of Umod [PMID 29357410]

Gene products: Umod

Model: Mouse Umod PMID:29357410